Thiamine transporter 1 (SLC19A2, UniProt O60779)

Organism: Homo sapiens

Transport
Thiamine: Extracellular Space => Cytoplasm; transporter in Cell Membrane

Function
High-affinity transporter for the intake of thiamine.